One subsystem of iIS312_Amastigote, a genome-scale metabolic model of Trypanosoma cruzi Dm28c: 15 reactions.

reaction | equation | compartment | EC | gene rule | PMID
CMP transport, mitochondria | CMP [cytosol] <=> CMP [mitochondria] | several | - | - | -
Glycerol 3 phosphate shuttle | Glycerol 3-phosphate [cytosol] => Glycerol 3-phosphate [mitochondria] | several | - | - | -
L-glutamine transport via electroneutral transporter | L-Glutamine [cytosol] <=> L-Glutamine [mitochondria] | several | - | - | -
Glutamate transport  uniporter   mitochondrial | L-Glutamate [cytosol] <=> L-Glutamate [mitochondria] | several | - | - | -
12dgr LM transport | 1 2 Diacylglycerol L major [cytosol] <=> 1 2 Diacylglycerol L major [mitochondria] | several | - | - | -
Acetoacetate transport via diffusion, mitochondria | Acetoacetate [cytosol] <=> Acetoacetate [mitochondria] | several | - | - | -
Facilitated diffusion | DTMP [cytosol] <=> DTMP [mitochondria] | several | - | - | -
Thymd transport | Thymidine [cytosol] <=> Thymidine [mitochondria] | several | - | - | -
ACP exchange | Acyl carrier protein [cytosol] <=> Acyl carrier protein [mitochondria] | several | - | - | -
3mgcoa transport | 3-Methylglutaconyl-CoA [cytosol] <=> 3-Methylglutaconyl-CoA [mitochondria] | several | - | - | -
Leucine mitochondrial transport | L-Leucine [cytosol] <=> L-Leucine [mitochondria] | several | - | - | -
Valine reversible mitochondrial transport | L-Valine [cytosol] <=> L-Valine [mitochondria] | several | - | - | -
Palmitoyl-CoA transport (mitochondria) | Palmitoyl-CoA (n-C16:0CoA) [mitochondria] <=> Palmitoyl-CoA (n-C16:0CoA) [cytosol] | several | - | - | -
Glutathione(ox)transport,mitochondrial | Oxidized glutathione [cytosol] <=> Oxidized glutathione [mitochondria] | several | - | - | -
Tyrosine mitochondrial transport via proton symport | H+ [cytosol] + L-Tyrosine [cytosol] <=> H+ [mitochondria] + L-Tyrosine [mitochondria] | several | - | - | -

Subsystem: *Transport, Mitochondrial